# protein unc-119
KEGG ortholog K23539
Symbol: UNC119

## Diseases
  Cone-rod dystrophy and cone dystrophy (H00481)
  Disorders of adaptive immunity (H02526)

## Functional classification
  KEGG Orthology (KO) > Brite Hierarchies > Protein families: genetic information processing > Membrane trafficking
  Membrane trafficking > Protein recycling > Rab GTPases and associated proteins > Rab11 associated proteins

## Genes in model organisms
  Homo sapiens (human): UNC119B, UNC119
  Mus musculus (house mouse): Unc119b, Unc119
  Drosophila melanogaster (fruit fly): unc-119
  Caenorhabditis elegans (nematode): unc-119
  Rattus norvegicus (rat): Unc119b, Unc119
  Danio rerio (zebrafish): mmp25a, unc119b, unc119a1, unc119a2

## References
  Swanson DA et al. Mammalian orthologs of C. elegans unc-119 highly expressed in photoreceptors. Invest Ophthalmol Vis Sci 39:2085-94 (1998) PMID:9761287
  Higashide T and Inana G. Characterization of the gene for HRG4 (UNC119), a novel photoreceptor synaptic protein homologous to unc-119. Genomics 57:446-50 (1999) doi:10.1006/geno.1999.5791
